E2F1-DP1
Signalling relations curated in SPIKE. Organism: Homo sapiens.
J. Cell. Mol. Med. Vol 11, No 2, 2007 pp. 239-251

Complex with members: E2F1, TFDP1